Reaction catalysed:
- (R)-2-(4-chloro-2-methylphenoxy)propanoate + 2-oxoglutarate + O2 = 2-methyl-4-chlorophenol + pyruvate + succinate + CO2
- (R)-(2,4-dichlorophenoxy)propanoate + 2-oxoglutarate + O2 = 2,4-dichlorophenol + pyruvate + succinate + CO2
Rhea reactions: (R)-2-(4-chloro-2-methylphenoxy)propanoate + 2-oxoglutarate + O2 = 2-methyl-4-chlorophenol + pyruvate + succinate + CO2 (RHEA:37815); (R)-(2,4-dichlorophenoxy)propanoate + 2-oxoglutarate + O2 = 2,4-dichlorophenol + pyruvate + succinate + CO2 (RHEA:37823)
Cofactors recorded on its proteins: Fe cation (2), L-ascorbate (2)
Pathways recorded on its proteins:
- Xenobiotic degradation; 2-(2,4-dichlorophenoxy)propanoate degradation (2)

Swiss-Prot proteins (2 in 2 organisms):
- Delftia acidovorans (Pseudomonas acidovorans) (Comamonas acidovorans): rdpA (P83310)
- Sphingobium herbicidovorans (strain ATCC 700291 / DSM 11019 / CCUG 56400 / KCTC 2939 / LMG 18315 / NBRC 16415 / MH) (Sphingomonas herbicidovorans): rdpA (Q8KSC8)

This is EC 1.14.11.44, (R)-dichlorprop dioxygenase (2-oxoglutarate).
Other names: (R)-mecoprop dioxygenase; (R)-phenoxypropionate/alpha-ketoglutarate-dioxygenase; 2-oxoglutarate-dependent (R)-dichlorprop dioxygenase; 2-oxoglutarate-dependent (R)-mecoprop dioxygenase; alpha-ketoglutarate-dependent (R)-dichlorprop dioxygenase
Class: Oxidoreductases (EC 1.-.-.-) > Acting on paired donors, with incorporation or reduction of molecular oxygen. The oxygen incorporated need not be derived from O2 (EC 1.14.-.-) > With 2-oxoglutarate as one donor, and incorporation of one atom each of oxygen into both donors (EC 1.14.11.-)
Comments:
- The enzymes from the Gram-negative bacteria Delftia acidovorans MC1 and Sphingomonas herbicidovorans MH are involved in the degradation of the (R)-enantiomer of the phenoxyalkanoic acid herbicides mecoprop and dichlorprop.
